(S)-3-hydroxytetradecanoyl-CoA
Type: small molecule
Organism: Homo sapiens
Identifier: CHEBI:27466

Targets:
(S)-3-hydroxytetradecanoyl-CoA (small molecule) up-regulates the quantity of 3-oxotetradecanoyl-CoA (small molecule) as its precursor. PMID 29551309